IPO5P1 (Homo sapiens): relations recorded in Comparative Toxicogenomics Database

IPO5P1 is affected by Lactic Acid [PMID 30851411]; acrylamide [PMID 32763439]; avobenzone [PMID 31016361]; cyclosporin A [PMID 27989131]; methylmercury chloride [PMID 28001369]; rotenone [PMID 29955902]; titanium dioxide [PMID 34973136]; triclosan [PMID 30510588]; valproic acid [PMID 25979313].